# carrageenan degradation locus of Zobellia galactanivorans (PUL0149)

Experimentally studied polysaccharide utilization locus (dbCAN-PUL).
Substrate: carrageenan
Direction: degradation
Organism: Zobellia galactanivorans
Genome: FP476056.1, 2560055-2579666
Loci: ZOBELLIA_2194-ZOBELLIA_2203 
Evidence: sequence homology analysis
PMID: 30524390
CAZyme families: GH110
Paper: Evolutionary Evidence of Algal Polysaccharide Degradation Acquisition by Pseudoalteromonas carrageenovora 9(T) to Adapt to Macroalgal Niches. 30524390, Front Microbiol. 2018 Nov 22;9:2740. doi: 10.3389/fmicb.2018.02740. eCollection 2018.

About half of seaweed biomass is composed of polysaccharides. Most of these complex polymers have a marked polyanionic character. For instance, the red algal cell wall is mainly composed of sulfated galactans, agars and carrageenans, while brown algae contain alginate and fucose-containing sulfated polysaccharides (FCSP) as cell wall polysaccharides. Some marine heterotrophic bacteria have developed abilities to grow on such macroalgal polysaccharides. This is the case of Pseudoalteromonas carrageenovora 9(T) (ATCC 43555(T)), a marine gammaproteobacterium isolated in 1955 and which was an early model organism for studying carrageenan catabolism. We present here the genomic analysis of P. carrageenovora. Its genome is composed of two chromosomes and of a large plasmid encompassing 109 protein-coding genes. P. carrageenovora possesses a diverse repertoire of carbohydrate-active enzymes (CAZymes), notably specific for the degradation of macroalgal polysaccharides (laminarin, alginate, FCSP, carrageenans). We confirm these predicted capacities by screening the growth of P. carrageenovora with a large collection of carbohydrates. Most of these CAZyme genes constitute clusters located either in the large chromosome or in the small one. Unexpectedly, all the carrageenan catabolism-related genes are found in the plasmid, suggesting that P. carrageenovora acquired its hallmark capacity for carrageenan degradation by horizontal gene transfer (HGT). Whereas P. carrageenovora is able to use lambda-carrageenan as a sole carbon source, genomic and physiological analyses demonstrate that its catabolic pathway for kappa- and iota-carrageenan is incomplete. This is due to the absence of the recently discovered 3,6-anhydro-D-galactosidase genes (GH127 and GH129 families). A genomic comparison with 52 Pseudoalteromonas strains confirms that carrageenan catabolism has been recently acquired only in a few species. Even though the loci for cellulose biosynthesis and alginate utilization are located on the chromosomes, they were also horizontally acquired. However, these HGTs occurred earlier in the evolution of the Pseudoalteromonas genus, the cellulose- and alginate-related loci being essentially present in one large, late-diverging clade (LDC). Altogether, the capacities to degrade cell wall polysaccharides from macroalgae are not ancestral in the Pseudoalteromonas genus. Such catabolism in P. carrageenovora resulted from a succession of HGTs, likely allowing an adaptation to the life on the macroalgal surface.

Genes in order:

ZOBELLIA_2194, 1-1485 (-): Sulfatase, family S1-20
ZOBELLIA_2195, 1773-4502 (+): TonB-dependent Receptor
ZOBELLIA_2196 (sgsA3), 4537-6027 (-): N-sulfoglucosamine sulfohydrolase, family S1-8
ZOBELLIA_2197, 6047-7387 (-): Sulfatase, family S1-16
ZOBELLIA_2198, 7404-9530 (-): Sulfatase, family S1-20
ZOBELLIA_2199, 9562-11454 (-): CAZyme, GH110
ZOBELLIA_2200, 11451-13256 (-): CAZyme, GH110
ZOBELLIA_2201 (sgsA4), 13284-14783 (-): N-sulfoglucosamine sulfohydrolase, family S1-8
ZOBELLIA_2202, 14938-16476 (-): SusD/RagB family lipoprotein
ZOBELLIA_2203, 16493-19612 (-): transporter, TC 1.B.14.6.1